A KEGG ortholog group

## Reactions catalysed
3-Phosphonopyruvate <=> Phosphonoacetaldehyde + CO2 (R04053)

## Pathways
Phosphonate and phosphinate metabolism (map00440)
Biosynthesis of various antibiotics (map00998)
Metabolic pathways (map01100)
Biosynthesis of secondary metabolites (map01110)
Microbial metabolism in diverse environments (map01120)

## Modules
Fosfomycin biosynthesis, phosphoenolpyruvate => fosfomycin (M00903)

## Functional classification
Enzymes > 4. Lyases > 4.1  Carbon-carbon lyases > 4.1.1  Carboxy-lyases > 4.1.1.82  this ortholog

The ortholog described above: phosphonopyruvate decarboxylase
KEGG ortholog K09459
EC: 4.1.1.82

## Cross-references
GO: 0033980

## References
Nakashita H et al. Studies on the biosynthesis of bialaphos. Biochemical mechanism of C-P bond formation: discovery of phosphonopyruvate decarboxylase which catalyzes the formation of phosphonoacetaldehyde from phosphonopyruvate. J Antibiot (Tokyo) 50:212-9 (1997) PMID:9127192
Nakashita H et al. Identification and expression of the gene encoding phosphonopyruvate decarboxylase of Streptomyces hygroscopicus. Biochim Biophys Acta 1490:159-62 (2000) doi:10.1016/s0167-4781(99)00249-3
